QRFPR: innate immunity interactions
Curated in InnateDB. Organism: Homo sapiens.

- EPHB4 interacts with QRFPR (physical association; QRFPR dna). chromatin immunoprecipitation assay, epithelial cell, prostate cancer cell line, PMID 25724901